# hsa-miR-96
Organism: Homo sapiens
Identifier: MIMAT0000095

Regulation collected from pathway and interaction resources:
1. CTNNB1 (Catenin beta-1) induces transcription of hsa-miR-96 [TransmiR; PMID 24335145, 25813403]
2. HIF1A (Hypoxia-inducible factor 1-alpha) induces transcription of hsa-miR-96 [TransmiR; PMID 26205124, 26309161]
3. RELA (Transcription factor p65) activates (majority of sources) or inhibits hsa-miR-96 [TransmiR; PMID 25742700, 28122586]
4. ZEB1 (Zinc finger E-box-binding homeobox 1) activates (majority of sources) or inhibits hsa-miR-96 [TransmiR; PMID 24277930, 25394902]
5. CDKN1A (Cyclin-dependent kinase inhibitor 1) regulates transcription of hsa-miR-96 [TransmiR; PMID 24277930]
6. EGFR (Epidermal growth factor receptor) induces transcription of hsa-miR-96 [TransmiR; PMID 27746161]
7. EGR1 (Early growth response protein 1) regulates transcription of hsa-miR-96 [TransmiR; PMID 20811575]
8. ETS1 (Protein C-ets-1) represses transcription of hsa-miR-96 [TransmiR; PMID 24080728]
9. HDAC2 (Histone deacetylase 2) represses transcription of hsa-miR-96 [TransmiR; PMID 23625969]
10. HDAC3 (Histone deacetylase 3) represses transcription of hsa-miR-96 [TransmiR; PMID 25742700]
11. HNF4A (Hepatocyte nuclear factor 4-alpha) induces transcription of hsa-miR-96 [TransmiR; PMID 24335145]
12. HSF2 (Heat shock factor protein 2) induces transcription of hsa-miR-96 [TransmiR; PMID 25394902]
13. KLF4 (Krueppel-like factor 4) induces transcription of hsa-miR-96 [TransmiR; PMID 28412746]
14. LEF1 (Lymphoid enhancer-binding factor 1) induces transcription of hsa-miR-96 [TransmiR; PMID 24335145]
15. MYCN (N-myc proto-oncogene protein) represses transcription of hsa-miR-96 [TransmiR; PMID 23625969]
16. PRMT5 (Protein arginine N-methyltransferase 5) represses transcription of hsa-miR-96 [TransmiR; PMID 25742700]
17. SMAD2 (SMAD family member 2) induces transcription of hsa-miR-96 [TransmiR; PMID 25531317]
18. SMAD4 (SMAD family member 4) represses transcription of hsa-miR-96 [TransmiR; PMID 24375867]
19. SOX2 (Transcription factor SOX-2) induces transcription of hsa-miR-96 [TransmiR; PMID 27226706]
20. SREBF2 (Sterol regulatory element-binding protein 2) induces transcription of hsa-miR-96 [TransmiR; PMID 23823476]
21. STAT3 (Signal transducer and activator of transcription 3) induces transcription of hsa-miR-96 [TransmiR; PMID 25873390]
22. STAT5A (Signal transducer and activator of transcription 5A) induces transcription of hsa-miR-96 [TransmiR; PMID 25873390]
23. TBX1 (T-box transcription factor TBX1) represses transcription of hsa-miR-96 [TransmiR; PMID 25556186]